coumestrol biosynthesis

Organisms with evidence: Vigna radiata
Source: PlantCyc 17.0

Identifier: PWY-6332
Pathway class: Isoflavonoid Biosynthesis
Expected taxonomic range: Fabaceae
References: PMID 11165023

Summary:
General Background Isoflavones comprise a class of plant secondary metabolites related to the flavonoids. They are produced almost exclusively by the members of the family Fabaceae. Many of them act as phytoestrogens in mammals. Coumestrol is a coumestan isoflavone found in many leguminous plants. It has been shown to accumulate to significant levels in mycorrhizal roots. It has also been shown to stimulate growth of hyphae in Gigaspora margarita,. Coumestrol can inhibit enzymes involved in steroid hormone formation and metabolism in humans and can thus play an important role in delaying the development of hormone-dependent cancers [PMID 11165023]. About This Pathway Feeding experiments using mung bean root cell cultures indicated that daidzein and dihydrodaidzein are both good precursors of coumestrol. In an earlier study, 2'-hydroxydaidzein (2',4',7-trihydroxyisoflavone) was shown incorporated into coumestrol and 2'-hydroxydaidzein was proposed being an important intermediate in coumestrol biosynthesis. In a later study, competitive feeding experiment using daidzein plus 2'-hydroxydaidzein clearly indicated that daidzein was a much better precursor and that the route via 2'-hydroxydaidzein was most likely a minor pathway. The proposed major route for coumestrol biosynthesis in mung bean consists of a dihydrodaidzein 2'-hydroxylation step, followed by cyclization and oxidation to give rise to coumestrol. The proposed pathway was based on preliminary radio tracer studies in the early 70's. Since then there was no further literature about the biosynthesis pathway of coumestrol.

Reaction steps:
1. daidzein + a reduced [NADPH-hemoprotein reductase] + dioxygen => 2'-hydroxydaidzein + an oxidized [NADPH-hemoprotein reductase] + H2O (EC 1.14.14.90; RXN-4501)
   enzyme: daidzein,NADPH:oxygen oxidoreductase (2-hydroxylating) [Glycine max], gene not recorded (protein isoflavone-2'-hydroxylase)
   enzyme: isoflavone 2'-hydroxylase [Glycyrrhiza glabra], encoded by CYP81E1
2. 2'-hydroxydaidzein + NADPH + H+ => (3R)-2'-hydroxydihydrodaidzein + NADP+ (EC 1.3.1.51; RXN-4502)
   enzyme: 2-hydroxydaidzein reductase [Glycine max], gene not recorded
3. daidzein + NADPH + H+ => (R)-dihydrodaidzein + NADP+ (EC 1.3.1; RXN-11640)
   no enzyme is linked to this step in the database
4. (R)-dihydrodaidzein + a reduced [NADPH-hemoprotein reductase] + dioxygen => (3R)-2'-hydroxydihydrodaidzein + an oxidized [NADPH-hemoprotein reductase] + H2O (EC 1.14.14.90; RXN-11641)
   no enzyme is linked to this step in the database
5. (3R)-2'-hydroxydihydrodaidzein => 3,9-dihydroxypterocarp-6a-en + H2O (RXN-11642)
   no enzyme is linked to this step in the database
   follows step 2
6. 3,9-dihydroxypterocarp-6a-en => coumestrol (RXN-11643)
   no enzyme is linked to this step in the database

Genes (1): CYP81E1
